Possible Homo sapiens genes, matched automatically to the figure's text: TDH, OGT, UCP2

Caption: Metabolic regulation of the pluripotent epigenetic landscape. Pluripotent stem cells are characterized by spherical, electron-poor mitochondria, which contain few cristae. These cells rely heavily on glycolysis for ATP generation (thick black arrows), resulting in significant lactate production through the conversion of pyruvate to lactate by lactate dehydrogenase (LDH). Consequently, oxidative phosphorylation (OXPHOS) contributes minimally to total ATP. Glucose metabolized by the pentose phosphate pathway (PPP) generates the ribose moieties required for DNA and RNA synthesis and the NADPH required for the biosynthesis of lipids and other complex molecules. Intermediate metabolites generated via metabolic pathways act as cofactors for epigenetic modifying enzymes. Threonine and methionine metabolism is required for S-adenosyl methionine (SAM) generation via the folate and SAM cycles in mouse and human pluripotent stem cells, respectively [, ]. SAM acts as a methyl donor for histone methyltransferases (HMT) as well as DNA methyltransferases. Demethylation of SAM yields S-adenosylhomocysteine (SAH), which is, in turn, hydrolyzed to homocysteine. Transfer of a methyl group to homocysteine from the folate pathway regenerates methionine. Acetyl coenzyme A (Acetyl-CoA) acts as a cofactor for histone acetyltransferases (HAT). Acetyl-CoA, generated from glucose derived pyruvate, modulates human pluripotent stem cell histone acetylation [], although pyruvate dehydrogenase kinase (PDK) activity may limit the conversion of pyruvate to acetyl-CoA []. Similarly, uncoupling protein 2 (UCP2) functions to shunt pyruvate away from the tricarboxylic acid (TCA) cycle, facilitating lactate production []. Acetyl-CoA can also be generated from threonine catabolism []. Alpha-ketoglutarate (αKG) [] or supplementation with vitamin C in culture [] reduces histone and DNA methylation in human pluripotent stem cells, respectively. These metabolites modulate histone and DNA demethylation reactions catalyzed by Jumonji (JMJ) and Ten-Eleven Translocation (TET) demethylases, respectively []. The hexosamine biosynthetic pathway (HBP) is an alternative route of glucose utilization that generates the coenzyme UDP-GlcNAc, which together with O-linked N-acetylglucosamine transferase (OGT) leads to histone O-GlcNAcylation []. Flux through glycolysis and oxidative phosphorylation determines the NAD+ : NADH ratio, known to regulate the activity of the NAD+-dependent histone deacetylases sirtuins (SIRT; []). In addition, a proline-dependent mechanism of epigenetic regulation has been reported in pluripotent stem cells []; however, it is unclear how the metabolism of proline interacts with these pathways. Metabolic regulators of chromatin-modifying enzymes are highlighted in red.
Paper: Metaboloepigenetic Regulation of Pluripotent Stem Cells. Alexandra J. Harvey, et al. Stem Cells Int. 2016;2016:1816525. PMC4709785, Figure 1
Pathway figure: Metabolic regulation of the pluripotent epigenetic landscape
